Ethane
Homo sapiens, Comparative Toxicogenomics Database, MeSH D004980

Ethane results in increased expression of mRNA:
- ID1 (PMID 33064461)
